RPL10L (Homo sapiens): relations recorded in Comparative Toxicogenomics Database

RPL10L is affected by benzo[a]pyrene [PMID 27901495]; cyclosporin A [PMID 20106945]; disodium selenite [PMID 18175754]; perfluorohexanesulfonic acid [PMID 25812627]; perfluorononanoic acid [PMID 25812627]; perfluorooctane-1-sulfonic acid [PMID 25812627]; perfluorooctanoic acid [PMID 25812627]; valproic acid [PMID 23179753, 27188386, 29154799].